MNXR116406: RXN-10607.c

Reaction: 3,3',5-triiodo-L-thyronine (MNXM1013) + UDP-alpha-D-glucuronate (MNXM1104890) = UDP (MNXM1102128) + triiodothyronine glucuronide (MNXM1106760)
Mass and charge balanced.
Compounds:
- 3,3',5-triiodo-L-thyronine (MNXM1013; chebi:533015), C15H12I3NO4, charge 0, SMILES [NH3+][C@@H](CC1=CC(I)=C(OC2=CC=C(O)C(I)=C2)C(I)=C1)C(=O)[O-]
- UDP-alpha-D-glucuronate (MNXM1104890; chebi:58052), C15H19N2O18P2, charge -3, SMILES O=C1C=CN([C@@H]2O[C@H](COP(=O)([O-])OP(=O)([O-])O[C@H]3O[C@H](C(=O)[O-])[C@@H](O)[C@H](O)[C@H]3O)[C@@H](O)[C@H]2O)C(=O)N1
- UDP (MNXM1102128; chebi:58223), C9H11N2O12P2, charge -3, SMILES O=C1C=CN([C@@H]2O[C@H](COP(=O)([O-])OP(=O)([O-])[O-])[C@@H](O)[C@H]2O)C(=O)N1
- triiodothyronine glucuronide (MNXM1106760; chebi:145228), C21H20I3NO10, charge 0, SMILES N[C@@H](CC1=CC(I)=C(OC2=CC(I)=C(O[C@@H]3O[C@H](C(=O)O)[C@@H](O)[C@H](O)[C@H]3O)C=C2)C(I)=C1)C(=O)O
EC numbers: 2.4.1.17 (glucuronosyltransferase)

The same reaction in each source database:
- MetaCyc RXN-10607: UDP-alpha-D-glucuronate + 3,5,3'-triiodo-L-thyronine => 3,5,3'-triiodo-L-thyronine phenolic beta-D-glucuronide + UDP + H+
- ModelSEED rxn20965 (RXN-10607.c): UDPglucuronate + T3 = UDP + 3,5,3'-triiodo-L-thyronine phenolic beta-D-glucuronide
